A KEGG ortholog group

## Reactions catalysed
  (R)-Lactate + N-Acetyl-D-glucosamine 6-phosphate <=> N-Acetylmuramic acid 6-phosphate + H2O (R08555)

## Pathways
  Amino sugar and nucleotide sugar metabolism (map00520)
  Metabolic pathways (map01100)

## Functional classification
  Enzymes > 4. Lyases > 4.2  Carbon-oxygen lyases > 4.2.1  Hydro-lyases > 4.2.1.126  this ortholog

Name of this ortholog: N-acetylmuramic acid 6-phosphate etherase
KEGG ortholog K07106
Symbol: murQ
EC: 4.2.1.126

## Genes in model organisms
  Escherichia coli K-12 MG1655: murQ
  Bacillus subtilis subsp. subtilis 168: murQ
  Synechocystis sp. PCC 6803: sll0861

## Cross-references
  COG: COG2103

## References
  Uehara T et al. MurQ Etherase is required by Escherichia coli in order to metabolize anhydro-N-acetylmuramic acid obtained either from the environment or from its own cell wall. J Bacteriol 188:1660-2 (2006) doi:10.1128/JB.188.4.1660-1662.2006
